L-Leucine_biomass (cpd29808) in ModelSEED biochemistry

Formed in:
- L-Leucyl-tRNA <=> tRNA(Leu) + L-Leucine_biomass (rxn31122)
- L-Leucine <=> L-Leucine_biomass (rxn34283)